Tmem70 (MGI:MGI:1915068)
Organism: Mus musculus
Type: Gene Ontology causal activity model

Other statements:
- Tmem70 (located in mitochondrion) [high throughput direct assay: PMID 18614015]